EC 3.4.24.35: gelatinase B (BRENDA) (part 7 of 8)
Reaction: Cleavage of gelatin types I and V and collagen types IV and V

Jiang, Z.; Sui, T.; Wang, B. Relationships between MMP-2, MMP-9, TIMP-1 and TIMP-2 levels and their pathogenesis in patients with lupus nephritis (2009), Rheumatol. Int., 30, 1219-1226.
Organisms: Homo sapiens
Source tissue: serum
Application: medicine (imbalance between total MMP-9 and TIMP-1 may contribute to the pathogenesis of lupus nephritis)
Names used: matrix metalloproteinase-9; MMP-9

Rybakowski, J.K.; Skibinska, M.; Kapelski, P.; Kaczmarek, L.; Hauser, J. Functional polymorphism of the matrix metalloproteinase-9 (MMP-9) gene in schizophrenia (2009), Schizophr. Res., 109, 90-93.
Organisms: Homo sapiens
Variants: the functional-1562C/T polymorphism is associated with schizophrenia
Names used: matrix metalloproteinase-9; MMP-9

Park, K.P.; Rosell, A.; Foerch, C.; Xing, C.; Kim, W.J.; Lee, S.; Opdenakker, G.; Furie, K.L.; Lo, E.H. Plasma and brain matrix metalloproteinase-9 after acute focal cerebral ischemia in rats (2009), Stroke, 40, 2836-2842.
Organisms: Rattus norvegicus
Substrates and products: Gelatin + H2O -> ?
Expression: up-regulated (elevated plasma levels of MMP-9 are correlated with brain levels within 24 h of acute cerebral ischemia in rats)
Source tissue: blood plasma; brain
Molecular weight: 92000 Da (activated MMP-9, SDS-PAGE); 95000 Da (proMMP-9, SDS-PAGE); 135000 Da (neutrophil gelatinase-associated lipocalin-MMP-9 complex, SDS-PAGE)
Names used: matrix metalloproteinase-9; MMP-9

Fujimura, M.; Watanabe, M.; Narisawa, A.; Shimizu, H.; Tominaga, T. Increased expression of serum matrix metalloproteinase-9 in patients with moyamoya disease (2009), Surg. Neurol., 72, 476-480.
Organisms: Homo sapiens
Function: physiological function (the increased expression of MMP-9 may contribute to pathologic angiogenesis and/or to the instability of the vascular structure and could thereby cause hemorrhage in moyamoya disease)
Expression: up-regulated (the serum MMP-9 level is significantly higher in moyamoya disease than in healthy controls)
Source tissue: serum
Names used: matrix metalloproteinase-9; MMP-9

Mikami, Y.; Dobschuetz, E.V.; Sommer, O.; Wellner, U.; Unno, M.; Hopt, U.; Keck, T. Matrix metalloproteinase-9 derived from polymorphonuclear neutrophils increases gut barrier dysfunction and bacterial translocation in rat severe acute pancreatitis (2009), Surgery, 145, 147-156.
Organisms: Rattus norvegicus
Substrates and products: Gelatin + H2O -> ?
Inhibitors (-): BB-94
Function: physiological function (MMP-9 is involved in both bacterial translocation and polymorphonuclear neutrophil granulocytes transmigration in rat severe acute pancreatitis)
Expression: up-regulated (the levels of MMP-9 and reactive oxygen species in the gut of rats with severe acute pancreatitis are significantly higher than those of the rats treated with anti-rat polymorphonuclear neutrophil granulocytes serum or BB-94)
Source tissue: intestine (from ileus); polymorphonuclear neutrophil
Names used: matrix metalloproteinase-9; MMP-9

Reiss, M.J.; Han, Y.P.; Garcia, E.; Goldberg, M.; Yu, H.; Garner, W.L. Matrix metalloproteinase-9 delays wound healing in a murine wound model (2010), Surgery, 147, 295-302.
Organisms: Homo sapiens
Substrates and products: collagen type IV + H2O -> ?; Gelatin + H2O -> ?
Activators (+): 4-aminophenylmercuric acetate
Function: physiological function (MMP-9 directly delays wound healing through interference with re-epithelialization, MMP-9 interferes with the basement membrane protein structure, which in turn impedes keratinocyte migration, attachment, and the reestablishment of the epidermis)
Cloning: expressed in immortalized keratinocytes, transduced by lentivrus
Names used: matrix metalloproteinase-9; MMP-9

Dias-Junior, C.A.; Cau, S.B.; Oliveira, A.M.; Castro, M.M.; Montenegro, M.F.; Gerlach, R.F.; Tanus-Santos, J.E. Nitrite or sildenafil, but not BAY 41-2272, blunt acute pulmonary embolism-induced increases in circulating matrix metalloproteinase-9 and oxidative stress (2009), Thromb. Res., 124, 349-355.
Organisms: Canis lupus familiaris
Substrates and products: Gelatin + H2O -> ?
Expression: up-regulated (activation of the nitric oxide-cyclic guanosine 3,5-monophosphate pathway with nitrite or sildenafil, but not with BAY 41-2272, increases MMP-9 levels, lung microembolization is associated with significant increases in pro-MMP-9 levels)
Source tissue: blood plasma
Molecular weight: 92000 Da (pro-MMP-9, SDS-PAGE)
Names used: matrix metalloproteinase-9; MMP-9

Rahko, E.; Kauppila, S.; Paeaekkoe, P.; Blanco, G.; Apaja-Sarkkinen, M.; Talvensaari-Mattila, A.; Turpeenniemi-Hujanen, T.; Jukkola, A. Immunohistochemical study of matrix metalloproteinase 9 and tissue inhibitor of matrix metalloproteinase 1 in benign and malignant breast tissue--strong expression in intraductal carcinomas of the breast (2009), Tumour Biol., 30, 257-264.
Organisms: Homo sapiens
Inhibitors (-): tissue inhibitor of matrix metalloproteinase 1 (strong inhibitor of MMP-9)
Source tissue: atypical ductal hyperplasia cell; breast; invasive ductal carcinoma cell; mammary ductal carcinoma cell
Application: medicine (MMP-9 overexpression is an early marker of breast carcinogenesis preceding tumor invasion)
Names used: gelatinase B; Matrix metalloproteinase 9; MMP-9

Mandara, M.T.; Pavone, S.; Mandrioli, L.; Bettini, G.; Falzone, C.; Baroni, M. Matrix metalloproteinase-2 and matrix metalloproteinase-9 expression in canine and feline meningioma (2009), Vet. Pathol., 46, 836-845.
Organisms: Canis lupus familiaris, Felis catus
Source tissue: meningioma cell [Canis lupus familiaris, Felis catus]; meningothelial meningioma cell [Canis lupus familiaris, Felis catus]; psammomatous meningioma cell [Canis lupus familiaris, Felis catus]
Names used: matrix metalloproteinase-9 [Canis lupus familiaris, Felis catus]; MMP-9 [Canis lupus familiaris, Felis catus]

Kim, J.Y.; Choeng, H.C.; Ahn, C.; Cho, S.H. Early and late changes of MMP-2 and MMP-9 in bleomycin-induced pulmonary fibrosis (2009), Yonsei Med. J., 50, 68-77.
Organisms: Rattus norvegicus
Substrates and products: Gelatin + H2O -> ?
Expression: up-regulated (MMP-9 is markedly increased in both the bronchoalveolar lavage fluid and in the lung parenchyma of bleomycin-treated rats, especially in the early phase with the peak on the 4th day)
Source tissue: bronchoalveolar lavage fluid; lung
Molecular weight: 92000 Da (SDS-PAGE)
Names used: 92-kDa gelatinase B; matrix metalloproteinase-9; MMP-9

Akers, W.J.; Xu, B.; Lee, H.; Sudlow, G.; Fields, G.B.; Achilefu, S.; Edwards, W.B. Detection of MMP-2 and MMP-9 activity in vivo with a triple-helical peptide optical probe (2012), Bioconjug. Chem., 23, 656-663.
Organisms: Homo sapiens
Substrates and products: LS276-THP + H2O -> ? (development and evaluation of an activatable NIR fluorescent probe LS276-THP for in vivo detection of cancer-related matrix metalloproteinase activity based on a triplehelical peptide substrate with high specificity for MMP-2 and MMP-9 relative to other members of the MMP family, overview. Triple-helical peptides are suitable for highly specific in vivo detection of tumor-related MMP-2 and MMP-9 activity)
Inhibitors (-): ilomastat (a pan-MMP inhibitor, strong inhibition)
IC50: 0.0000002 mM for ilomastat (pH 7.4, 37°C)
Source tissue: fibrosarcoma cell (tumor periphery); HT-1080 cell (tumour cells developed in mice, high expression level)
pH optimum: 7.4 (assay at)
Temperature optimum: 37 °C (assay at)
Names used: MMP-9

Oshitari, T.; Okuyama, Y.; Miyata, Y.; Kosano, H.; Takahashi, H.; Natsugari, H. Nobiletin metabolites: synthesis and inhibitory activity against matrix metalloproteinase-9 production (2011), Bioorg. Med. Chem. Lett., 21, 4540-4544.
Organisms: Homo sapiens
Inhibitors (-): 3',4',5,6,7,8-hexamethoxyflavone (i.e. nobiletin); 3',4'-dihydroxy-5,6,7,8-tetramethoxyflavone; 3'-hydroxy-4',5,6,7,8-pentamethoxyflavone; 4'-hydroxy-3',5,6,7,8-pentamethoxyflavone; synthesis and inhibitory activity against MMP-9 of nobiletin metabolites, overview. The key intermediate is 2'0-hydroxy-3',4',5',6'-tetramethoxyacetophenone
IC50: 0.0037 mM for 4'-hydroxy-3',5,6,7,8-pentamethoxyflavone (PMA-treated cells, pH and temperature not specified in the publication); 0.0055 mM for 4'-hydroxy-3',5,6,7,8-pentamethoxyflavone (TNF-alpha-treated cells, pH and temperature not specified in the publication); 0.0108 mM for 3',4'-dihydroxy-5,6,7,8-tetramethoxyflavone (TNF-alpha-treated cells, pH and temperature not specified in the publication); 0.0123 mM for 3',4'-dihydroxy-5,6,7,8-tetramethoxyflavone (PMA-treated cells, pH and temperature not specified in the publication); 0.0164 mM for 3'-hydroxy-4',5,6,7,8-pentamethoxyflavone (TNF-alpha-treated cells, pH and temperature not specified in the publication); 0.0169 mM for 3'-hydroxy-4',5,6,7,8-pentamethoxyflavone (PMA-treated cells, pH and temperature not specified in the publication); 0.017 mM for 3',4',5,6,7,8-hexamethoxyflavone (TNF-alpha-treated cells, pH and temperature not specified in the publication); 0.0209 mM for 3',4',5,6,7,8-hexamethoxyflavone (PMA-treated cells, pH and temperature not specified in the publication)
Source tissue: epithelial cell; lens
Names used: matrix metalloproteinase-9

Cha, M.C.; Purslow, P.P. The activities of MMP-9 and total gelatinase respond differently to substrate coating and cyclic mechanical stretching in fibroblasts and myoblasts (2010), Cell Biol. Int., 34, 587-591.
Organisms: Rattus norvegicus
Natural substrates and products: collagen I + H2O -> ?; Fibronectin + H2O -> ?; Laminin + H2O -> ?
Function: metabolism (activities of MMP-9 synthesized by fibroblasts tend to be regulated by the specific extracellular protein the cells are in contact with, whereas the gelatinolytic actions of proteases produced by myoblasts are more responsive to the mechanical deformation)
Expression: up-regulated (MMP-9 activity is increased in fibroblasts when the cells are in contact with fibronectin and laminin, while in myoblasts, enhanced activity of the secreted enzyme occurs only in presence of collagen)
Localisation: extracellular (the enzyme is secreted)
Source tissue: fibroblast; MMP-9 activity is increased in fibroblasts when the cells are in contact with fibronectin and laminin, while in myoblasts, enhanced activity of the secreted enzyme occurs only in presence of collagen; myoblast; Rat-2 cell
Names used: matrix metalloproteinase-9; MMP-9

Tarr, G.P.; Williams, M.J.; Phillips, L.V.; van Rij, A.M.; Jones, G.T. Pro-MMP-9/TIMP-1 ratio correlates poorly with a direct assessment of MMP-9 activity (2011), Clin. Biochem., 44, 1480-1482.
Organisms: Homo sapiens
Inhibitors (-): tissue inhibitor of matrix metalloproteinase-1 (TIMP-1)
Localisation: extracellular (blood plasma)
Source tissue: blood plasma (plasma active MMP-9 and TIMP-1 are measured at three time-points in 163 individuals, thereof 129 males and all with average age of 62.8 years. Active MMP-9 and TIMP-1 are similar irrespective of the months of the year the sample, and are thus independent of season and storage time)
Names used: matrix metalloproteinase-9; MMP-9

Ruggiero, E.; Toschi, E.; Federico, M. The activity of matrix metalloproteinase-9 is part of the mechanism of cell-to-cell HIV-1 endocytosis in dendritic cells (2011), Curr. Drug Discov. Technol., 8, 112-118.
Organisms: Homo sapiens
Function: specific inhibition of MMP-9 leads to reduced extents of HIV-1 antigen presentation activity; physiological function (MMP-9 is involved in the mechanism of cell-to-cell HIV-1 endocytosis in dendritic cells)
Source tissue: dendritic cell (primary)
Names used: matrix metalloproteinase-9; MMP-9

Franco, G.C.; Kajiya, M.; Nakanishi, T.; Ohta, K.; Rosalen, P.L.; Groppo, F.C.; Ernst, C.W.; Boyesen, J.L.; Bartlett, J.D.; Stashenko, P.; Taubman, M.A.; Kawai, T. Inhibition of matrix metalloproteinase-9 activity by doxycycline ameliorates RANK ligand-induced osteoclast differentiation in vitro and in vivo (2011), Exp. Cell Res., 317, 1454-1464.
Organisms: Mus musculus, Mus musculus BALB/c
Natural substrates and products: Gelatin + H2O -> ? [Mus musculus, Mus musculus BALB/c]
Inhibitors (-): doxycycline (inhibitory mechanism and effect on osteoclastogenesis signaling induced by RANKL, both in vitro and in vivo, overview. Although Dox inhibits RANKL-induced osteoclastogenesis and down-modulates the mRNA expression of functional osteoclast markers, it neither affects RANKL-induced MAPKs phosphorylation nor NFATc1 gene expression in RAW264.7 monocytic cells) [Mus musculus]; MMP-9 inhibitor I [Mus musculus]
Function: malfunction (inhibition of matrix metalloproteinase-9 activity by doxycycline ameliorates RANK ligand-induced osteoclast differentiation in vitro and in vivo, overview. Doxycycline treatment abrogates RANKL-induced osteoclastogenesis and TRAP activity in mouse calvaria along with the suppression of MMP9 enzyme activity, again without affecting the expression of MMP9 protein) [Mus musculus]; metabolism (auto-amplified NFATc1 plays a key role in upregulating expressions of genes required for osteoclastmaturation, such as TRAP, cathepsin K, or MMP-9,which are requisite for the bone resorption processes mediated by mature osteoclasts) [Mus musculus]
Expression: up-regulated (auto-amplified NFATc1 plays a key role in upregulating MMP-9) [Mus musculus]
Localisation: extracellular [Mus musculus]
Source tissue: bone marrow-derived monocyte-macrophage cell [Mus musculus]; commercial preparation [Mus musculus]; monocyte [Mus musculus]; RAW-264.7 cell [Mus musculus]
Names used: matrix metalloproteinase-9 [Mus musculus]; MMP9 [Mus musculus]

Deziel, B.A.; Patel, K.; Neto, C.; Gottschall-Pass, K.; Hurta, R.A. Proanthocyanidins from the American Cranberry (Vaccinium macrocarpon) inhibit matrix metalloproteinase-2 and matrix metalloproteinase-9 activity in human prostate cancer cells via alterations in multiple cellular signalling pathways (2010), J. Cell. Biochem., 111, 742-754.
Organisms: Homo sapiens
Natural substrates and products: Gelatin + H2O -> ?
Inhibitors (-): proanthocyanidins (from the american cranberry, Vaccinium macrocarpon, decrease cellular viability of DU-145 cells via inhibition of MMP-9. The proanthocyanidins PACs increase the expression of TIMP-2, a known inhibitor of MMP activity, and decrease the expression of EMMPRIN, an inducer of MMP expression. Cranberry proanthocyanidins decrease MMP activity through the induction and/or inhibition of specific temporal MMP regulators, and by affecting either the phosphorylation status and/or expression of MAP kinase, PI-3 kinase, NF-kappaB and AP-1 pathway proteins); TIMP-2 (a MMP inhibitor)
Source tissue: DU-145 cell; prostate cancer cell
pH optimum: 6.8 (assay at)
Temperature optimum: 37 °C (assay at)
Names used: matrix metalloproteinase-9

Awla, D.; Abdulla, A.; Syk, I.; Jeppsson, B.; Regner, S.; Thorlacius, H. Neutrophil-derived matrix metalloproteinase-9 is a potent activator of trypsinogen in acinar cells in acute pancreatitis (2011), J. Leukoc. Biol., 91, 711-719.
Organisms: Mus musculus, Mus musculus C57BL/6
Inhibitors (-): BB-94 (broad-spectrum MMP inhibitor) [Mus musculus]
Function: malfunction (the broad-spectrum inhibitor of MMPs, BB-94, markedly reduces activation of trypsinogen, levels of CXCL2, infiltration of neutrophils, and tissue damage in acute pancreatitis) [Mus musculus]; physiological function (neutrophil-derived matrix metalloproteinase-9 is a potent activator of trypsinogen in acinar cells in acute pancreatitis) [Mus musculus]
Source tissue: MMP-9 levels are increased in acute pancreatitis [Mus musculus]; neutrophil [Mus musculus]; pancreas [Mus musculus]; pancreatic acinar cell [Mus musculus]
Names used: matrix metalloproteinase-9 [Mus musculus]; MMP-9 [Mus musculus]

Wang, J.; O'Sullivan, S.; Harmon, S.; Keaveny, R.; Radomski, M.W.; Medina, C.; Gilmer, J.F. Design of barbiturate-nitrate hybrids that inhibit MMP-9 activity and secretion (2012), J. Med. Chem., 55, 2154-2162.
Organisms: Homo sapiens
Substrates and products: (7-methoxycoumarin-4-yl)-acetyl-Pro-Leu-Gly-Leu-(3-(2,4-dinitrophenyl)-L-2,3-diaminopropionyl)-Ala-Arg-NH2 + H2O -> ?; Gelatin + H2O -> ?
Inhibitors (-): 5-(1,5-dihydroxypentan-3-yl)-5-(4-phenoxyphenyl)pyrimidine-2,4,6(1H,3H,5H)-trione; 5-(4-hydroxybutan-2-yl)-5-(4-phenoxyphenyl)pyrimidine-2,4,6(1H,3H,5H)-trione; 5-(4-phenoxyphenyl)-5-(3-(1-nitrooxy-methyl)piperidin-1-yl)-pyrimidine-2,4,6(1H,3H,5H)-trione; 5-(4-phenoxyphenyl)-5-(4-(1-nitrooxy-ethyl)piperidin-1-yl)-pyrimidine-2,4,6(1H,3H,5H)-trione; 5-(4-phenoxyphenyl)-5-(4-(2-nitrooxy-ethyl)piperazin-1-yl)-pyrimidine-2,4,6(1H,3H,5H)-trione; 5-(4-phenoxyphenyl)-5-(4-(2-nitrooxy-ethyl)piperidin-1-yl)-pyrimidine-2,4,6(1H,3H,5H)-trione; 5-(4-phenoxyphenyl)-5-(bis-(2-nitrooxy-ethyl)-amino)pyrimidine-2,4,6(1H,3H,5H)-trione; 5-(4-phenoxyphenyl)-5-(methyl-(2-nitrooxy-ethyl)-amino)-pyrimidine-2,4,6(1H,3H,5H)-trione; 5-[3-(hydroxymethyl)piperidin-1-yl]-5-(4-phenoxyphenyl)pyrimidine-2,4,6(1H,3H,5H)-trione; 5-[4-(2-hydroxyethyl)piperazin-1-yl]-5-(4-phenoxyphenyl)pyrimidine-2,4,6(1H,3H,5H)-trione; 5-[4-(2-hydroxyethyl)piperidin-1-yl]-5-(4-phenoxyphenyl)pyrimidine-2,4,6(1H,3H,5H)-trione; 5-[4-(hydroxymethyl)piperidin-1-yl]-5-(4-phenoxyphenyl)pyrimidine-2,4,6(1H,3H,5H)-trione; design and synthesis of barbiturate-nitrate hybrids, barbiturate-based MMP inhibitors incorporating a nitric oxide donor/mimetic group, that inhibit MMP-9 activity and secretion, reducing effects on cell viability by inhibitors, overview
IC50: 0.0000062 mM for 5-[3-(hydroxymethyl)piperidin-1-yl]-5-(4-phenoxyphenyl)pyrimidine-2,4,6(1H,3H,5H)-trione (pH 7.5, 37°C); 0.0000081 mM for 5-[4-(2-hydroxyethyl)piperazin-1-yl]-5-(4-phenoxyphenyl)pyrimidine-2,4,6(1H,3H,5H)-trione (pH 7.5, 37°C); 0.000012 mM for 5-[4-(2-hydroxyethyl)piperidin-1-yl]-5-(4-phenoxyphenyl)pyrimidine-2,4,6(1H,3H,5H)-trione (pH 7.5, 37°C); 0.000026 mM for 5-(1,5-dihydroxypentan-3-yl)-5-(4-phenoxyphenyl)pyrimidine-2,4,6(1H,3H,5H)-trione (pH 7.5, 37°C); 0.000048 mM for 5-(4-phenoxyphenyl)-5-(methyl-(2-nitrooxy-ethyl)-amino)-pyrimidine-2,4,6(1H,3H,5H)-trione (pH 7.5, 37°C); 0.000091 mM for 5-(4-phenoxyphenyl)-5-(bis-(2-nitrooxy-ethyl)-amino)pyrimidine-2,4,6(1H,3H,5H)-trione (pH 7.5, 37°C); 0.000092 mM for 5-(4-phenoxyphenyl)-5-(4-(2-nitrooxy-ethyl)piperazin-1-yl)-pyrimidine-2,4,6(1H,3H,5H)-trione (pH 7.5, 37°C); 0.000097 mM for 5-[4-(hydroxymethyl)piperidin-1-yl]-5-(4-phenoxyphenyl)pyrimidine-2,4,6(1H,3H,5H)-trione (pH 7.5, 37°C); 0.000104 mM for 5-(4-phenoxyphenyl)-5-(3-(1-nitrooxy-methyl)piperidin-1-yl)-pyrimidine-2,4,6(1H,3H,5H)-trione (pH 7.5, 37°C); 0.000145 mM for 5-(4-hydroxybutan-2-yl)-5-(4-phenoxyphenyl)pyrimidine-2,4,6(1H,3H,5H)-trione (pH 7.5, 37°C); 0.000152 mM for 5-(4-phenoxyphenyl)-5-(4-(1-nitrooxy-ethyl)piperidin-1-yl)-pyrimidine-2,4,6(1H,3H,5H)-trione (pH 7.5, 37°C); 0.000202 mM for 5-(4-phenoxyphenyl)-5-(4-(2-nitrooxy-ethyl)piperidin-1-yl)-pyrimidine-2,4,6(1H,3H,5H)-trione (pH 7.5, 37°C)
Function: malfunction (inhibition of MMP activity, especially MMP-9, has the potential to inhibit tumor growth and metastasis); physiological function (MMPs can promote cancer cell invasion by degradation of various extracellular matrix components resulting in release of growth factor and cytokines)
Localisation: extracellular (the enzyme is secreted)
Source tissue: Caco-2 cell; fibrocarcinoma cell; HT-1080 cell
pH optimum: 7.5 (assay at)
Temperature optimum: 37 °C (assay at)
Names used: MMP-9

Perng, D.W.; Chang, K.T.; Su, K.C.; Wu, Y.C.; Chen, C.S.; Hsu, W.H.; Tsai, C.M.; Lee, Y.C. Matrix metalloprotease-9 induces transforming growth factor-beta1 production in airway epithelium via activation of epidermal growth factor receptors (2011), Life Sci., 89, 204-212.
Organisms: Homo sapiens
Natural substrates and products: epidermal growth factor + H2O -> ? (MMP-9 induces TGF-beta1 production in the airway epithelium through the cleavage of epidermal growth factor, EGF, and membrane-bound EGF-like ligands and activating epidermal growth factor receptor)
Substrates and products: epidermal growth factor + H2O -> ?
Function: physiological function (MMP-9 significantly induced Smad3 phosphorylation and subsequent fibroblast proliferation. MMP cleaves membrane-bound precursor proteins and releases epidermal growth factor-like ligands that subsequently bind to epidermal growth factor receptor, and it stimulates the airway epithelium to produce fibrogenic mediators through activation of membrane-bound receptors. MMP-9 is required to cleave membrane-bound growth factors)
Source tissue: epithelium (airway); lung parenchyma (from surgical lobectomy for lung cancer)
Application: medicine (MMP-9 induces TGF-beta1 production in the airway epithelium through the cleavage of EGF and EGF-like ligands and activating EGFR, suggesting potential targets of therapeutic intervention in airway fibrotic disorders)
Names used: matrix metalloprotease-9; MMP-9

Rasch, M.G.; Lund, I.K.; Illemann, M.; H?yer-Hansen, G.; Gardsvoll, H. Purification and characterization of recombinant full-length and protease domain of murine MMP-9 expressed in Drosophila S2 cells (2010), Protein Expr. Purif., 72, 87-94.
Organisms: Mus musculus
Natural substrates and products: Gelatin + H2O -> ?
Metals and ions: Ca2+ (required); Zn2+ (zinc metalloprotease)
Activators (+): 4-aminophenylmercuric acetate (activation of pro-MMP-9 constructs at pH 7.0)
Function: physiological function (MMP-9 soluble pro-enzyme is implicated in pathological events including cancer invasion. During skin wound healing, MMP-9 is expressed by the migrating leading-edge keratinocytes upon re-epithelialization of the wound)
Localisation: extracellular (the enzyme is secreted)
Source tissue: epidermis (MMP-9 protein is localized at the leading-edge keratinocytes in front of the migrating epidermal layer); keratinocyte; macrophage (located within the granulation tissue); neutrophil; skin
Variants: generation of a mutant version lacking the O-glycosylated linker region and hemopexin domains and containing only the protease domain, residues 1-447
Subunits: dimer (2 * 60000-65000, extracellular proteolytically active disulfide-linked MMP-9 dimers, SDS-PAGE); monomer (1 * 92000, pro-enzyme, SDS-PAGE, 1 * 82000, recombinant truncated mutant MMP-9, SDS-PAGE); MMP-9 is composed of the classical MMP domains including the pro-, catalytic, zinc-binding, and hemopexin domains. MMP-9 contains three fibronectin type II repeats facilitating its binding to collagen. An O-glycosylated linker region unique for MMP-9 connects the protease domain with the hemopexin domains
Molecular weight: 82000 Da (1 * 92000, pro-enzyme, SDS-PAGE, 1 * 82000, recombinant truncated mutant MMP-9, SDS-PAGE); 92000 Da (1 * 92000, pro-enzyme, SDS-PAGE, 1 * 82000, recombinant truncated mutant MMP-9, SDS-PAGE)
pH optimum: 8 (assay at)
Temperature optimum: 37 °C (assay at)
Cloning: expression of wild-type full-length MMP-9 and of a mutant version lacking the O-glycosylated linker region and hemopexin domains in Drosophila melanogaster S2 cells using the Drosophila metallothionein promoter, the native MMP-9 signal peptide is utilized for secretion contained in the beginning of the sequences
Purification: recombinant activated MMP-9 dimers by gelatin affnity chromatography
Application: drug development (MMP-9 is an attractive target for therapeutic intervention studies in mouse models)
Names used: matrix metalloproteinase-9; MMP-9

Zaga-Clavellina, V.; Garcia-Lopez, G.; Flores-Pliego, A.; Merchant-Larios, H.; Vadillo-Ortega, F. In vitro secretion and activity profiles of matrix metalloproteinases, MMP-9 and MMP-2, in human term extra-placental membranes after exposure to Escherichia coli (2011), Reprod. Biol. Endocrinol., 9, 13.
Organisms: Homo sapiens
Substrates and products: Gelatin + H2O -> ?
Metals and ions: Ca2+ (required)
Activators (+): 4-aminophenylmercuric acetate (artificial activation of the inactive zymogen)
Inhibitors (-): TIMP-1; TIMP-2; TIMP-4
Function: malfunction (infection of chorioamniotic membranes with Escherichia coli induces an increase in the secretion of inactive forms and an association to extracellular matrix of active forms of MMP-2 and MMP-9 without changes in inhibitor TIMP-1, -2, and -4.These changes explain the significant decrease of collagen content and loss of structural continuity); physiological function (MMP-9 has a role as essential mediator in degradation/damage of the extracellular matrix of fetal membranes)
Expression: up-regulated (levels of MMP-9 in choriodecidua and amnion increases 4 and 8fold, respectively, after simultaneous infection with Escherichia coli added to either the amniotic or the choriodecidual face or to both)
Localisation: extracellular (the enzyme is secreted)
Source tissue: amnion; choriodecidua; levels of MMP-9 in choriodecidua and amnion increases 4 and 8fold, respectively, after simultaneous infection with Escherichia coli added to either the amniotic or the choriodecidual face or to both; placenta
Post-translational modification: proteolytic modification (the inactive zymogen is cleaved at the pro-peptide and activated to the mature MMP-9)
Subunits: x * 92000
Molecular weight: 92000 Da (x * 92000)
pH optimum: 7.4 (assay at)
Temperature optimum: 37 °C (assay at)
Names used: MMP-9; Type IV collagenase

Patchigolla, R.; Knudson, W.; Schmid, T. Matrix metalloproteinase-9 in a unique proteoglycan form in avian embryonic growth plate cartilage (2012), Arch. Biochem. Biophys., 520, 42-50.
Organisms: Gallus gallus
Natural substrates and products: Gelatin + H2O -> ?
Substrates and products: (7-methoxy-coumarin-4-yl)acetyl-PLGL-beta-(2,4-dinitrophenylamino)-AAR-NH2 + H2O -> (7-methoxy-coumarin-4-yl)acetyl-PL + GL-beta-(2,4-dinitrophenylamino)-AAR-NH2
Activators (+): aminophenylmercuric acetate
Inhibitors (-): 1,10-phenanthroline (strong inhibition at 1 mM); EDTA (complete inhibition at 10 mM); macroglobulin; marimastat; the 230 kDa enzyme does not remain intact in 4 M urea, 0.5 M NaCl, 4 M CsCl or 4 M GdHCl. Glycosaminoglycan chains may interfere with inhibitors; tissue inhibitor of metalloproteinases 1 (TIMP-1, complete inhibition at 0.5 mg); tissue inhibitor of metalloproteinases 2 (TIMP-2, complete inhibition at 0.5 mg)
Function: digestion of the intact enzyme with chondroitinase decreases the size of the molecule to 80 kDa
Expression: up-regulated (the enzyme expression is induced in chick embryonic tibias cultured with lipopolysaccharide)
Source tissue: bone; cartilage (embryonic); embryo; tibia; tibial cartilage
Post-translational modification: glycoprotein (the enzyme contains covalently bound glycosaminoglycan i.e. chondroitin sulfate chains, deglycosylation by protease-free chondroitinase ABC); digestion of the intact enzyme with chondroitinase decreases the size of the molecule to 80 kDa
Subunits: x * 80000, deglycosylated enzyme, SDS-PAGE, x * 230000, glycosylated enzyme, SDS-PAGE
Molecular weight: 80000 Da (x * 80000, deglycosylated enzyme, SDS-PAGE, x * 230000, glycosylated enzyme, SDS-PAGE); 230000 Da (x * 80000, deglycosylated enzyme, SDS-PAGE, x * 230000, glycosylated enzyme, SDS-PAGE)
pH optimum: 7.5 (assay at)
Temperature optimum: 25-30 °C (assay at)
Organic solvents: the 230 kDa enzyme does not remain intact in 4 M urea, 0.5 M NaCl, 4 M CsCl or 4 M GdHCl
Purification: native enzyme from tibia by gelatin-agarose affinity chromatography, anion exchange chromatography, and dialysis
Names used: gelatinase; gelatinolytic enzyme; MMP-9

Vandooren, J.; Born, B.; Solomonov, I.; Zajac, E.; Saldova, R.; Senske, M.; Ugarte-Berzal, E.; Martens, E.; Van Den Steen, P.; Van Damme, J.; Garcia-Pardo, A.; Froeyen, M.; Deryugina, E.; Quigley, J.; Moestrup, S.; Rudd, P.; Sagi, I.; Opdenakker, G. Circular trimers of gelatinase B/matrix metalloproteinase-9 constitute a distinct population of functional enzyme molecules differentially regulated by tissue inhibitor of metalloproteinases-1 (2015), Biochem. J., 465, 259-270.
Organisms: Homo sapiens
Protein: MMP9 (P14780)
Natural substrates and products: Gelatin + H2O -> ?; the enzyme cleaves many substrates
Metals and ions: Zn2+ (enzyme contains a Zn2+ -binding domain)
Inhibitors (-): tissue inhibitor of metalloproteinases 1 (TIMP-1, the zymogen proMMP-9 trimers possess a 50fold higher affinity for TIMP-1 than the monomers, with a higher extent of TIMP-1 inhibition of angiogenesis induced by trimers compared with monomers)
Function: the enzyme cleaves many substrates and is produced by most cell types as a zymogen, proMMP-9, in complex with the tissue inhibitor of metalloproteinases-1, TIMP-1, molecular modelling, overview
Source tissue: macrophage; neutrophil
Post-translational modification: proteolytic modification (the enzyme is produced by most cell types as a zymogen, proMMP-9)
Variants: generation of the catalytically inactive mutant of zymogen proMMP-9, proMMP-9 MutE
Subunits: x * 89300, about, SDS-PAGE, the natural zymogen proMMP-9 occurs as monomers, homomultimers and heterocomplexes. MMP-9 homomultimers are reduction-sensitive trimers, three-dimensional structure molecular modeling, overview. Homomultimerization of the enzyme involves cysteine bridge formation. The zymogen proMMP-9 monomer includes the propeptide, the fibronectin-like domain, the Zn2+ -binding domain, the catalytic domain, the flexible OG domain, and the haemopexin-like domain
Molecular weight: 89300 Da (x * 89300, about, SDS-PAGE, the natural zymogen proMMP-9 occurs as monomers, homomultimers and heterocomplexes. MMP-9 homomultimers are reduction-sensitive trimers, three-dimensional structure molecular modeling, overview. Homomultimerization of the enzyme involves cysteine bridge formation. The zymogen proMMP-9 monomer includes the propeptide, the fibronectin-like domain, the Zn2+ -binding domain, the catalytic domain, the flexible OG domain, and the haemopexin-like domain); 228300 Da (enzyme multimer/trimer, PAGE, structure analysis by AFM)
Cloning: recombinant expression of the wild-type and mutant zymogen in Spodoptera frugiperda Sf9 cells
Purification: recombinant wild-type and mutant zymogen from Sf9 insect cells by gelatin affinity chromatography
Names used: gelatinase B; MMP-9

Zhu, G.; Kang, L.; Wei, Q.; Cui, X.; Wang, S.; Chen, Y.; Jiang, Y. Expression and regulation of MMP1, MMP3, and MMP9 in the chicken ovary in response to gonadotropins, sex hormones, and TGFB1 (2014), Biol. Reprod., 90, 57.
Organisms: Gallus gallus, Gallus gallus White leghorn
Protein: F1NGT3 [Gallus gallus, Gallus gallus White leghorn]
Substrates and products: Gelatin + H2O -> ? [Gallus gallus, Gallus gallus White leghorn]
Function: enzymes MMP1, MMP3, and MMP9 are synthesized and secreted by granulosa cells of different follicles in the chicken ovary, overview. The three MMP genes (MMP1, MMP3, and MMP9) are significantly upregulated in 23-wk-old (laying phase) chicken ovaries compared with 6-wk-old ovaries (prepubertal phase). In reproductively active chicken ovary, MMP1 expression (both mRNA and protein) remains low in prehierarchical and preovulatory follicles but increases in postovulatory follicles (POFs). Both MMP3 and MMP9 expression levels increase during follicular maturation. MMP3 reaches maximal expression in the first largest follicle (F1), while MMP9 levels continue to rise in POF1 and POF2 after ovulation [Gallus gallus]
Expression: up-regulated (the mRNA of MMP9 in the granulosa cells is induced by TGFB1 but not follicle-stimulating hormone, luteinizing hormone, progesterone, or estrogen. Luciferase reporter and mutagenesis analysis indicate the AP1 and NFkappaB elements located in the promoter region from -1700 to -2400 bp are critical for both basal and TGFB1-induced MMP9 transcription) [Gallus gallus]
Localisation: extracellular (the enzyme is secreted by granulosa cells) [Gallus gallus]
Source tissue: granulosa cell [Gallus gallus]; immunohistochemic localization analysis, overview [Gallus gallus]; ovary (gene MMP9 is significantly upregulated in 23-wk-old (laying phase) chicken ovaries compared with 6-wk-old ovaries (prepubertal phase). In reproductively active chicken ovary, the enzyme expression level increases during follicular maturation. Enzyme MMP9 mRNA expression continues to rise in postovulatory follicle 1 and postovulatory follicle 2 after ovulation) [Gallus gallus]
Cloning: gene MMP9, quantitative expression analysis [Gallus gallus]
Names used: MMP9 [Gallus gallus]